One subsystem of OptFlux repository model iMF721, a genome-scale metabolic model of an organism that the file does not name: 1 reaction and 1 gene.
The model file names no subsystems; reactions are grouped by the subsystem or pathway that their identifiers have in BiGG, VMH, KEGG or MetaCyc, so a group may be only a fragment of its pathway.

reaction | equation | compartment | EC | gene rule | PMID
heptosyltransferase II (LPS core synthesis) | ADP-L-glycero-D-manno-heptose + heptosyl-kdo2-lipidA ⇌ ADP + heptosyl-heptosyl-kdo2-lipidA | cytosol | 2.4.1.- | PSHAa2318 | -

Subsystem: Lipid A-core biosynthesis (E. coli K-12)